DVL2 (dishevelled, dsh homolog 2 (Drosophila))
Signalling relations curated in SPIKE. Organism: Homo sapiens.

Member of: DVL (family)
Upstream: CK2 activates (+) DVL2 by phosphorylation [Song 2000, PMID 10806215]
Upstream: PRKCG activates (+) DVL2 by phosphorylation [Chen 2003, PMID 12958364]
Upstream: PRKCA activates (+) DVL2 by phosphorylation [Chen 2003, PMID 12958364]
Upstream: PRKCB activates (+) DVL2 by phosphorylation [Chen 2003, PMID 12958364]
Upstream: WWOX inhibits (-) DVL2 by physical interaction [Bouteille 2009, PMID 19465938]
Downstream: DVL2 activates (+) ARRB2 by physical interaction [Chen 2003, PMID 12958364]
Interacts with: CCDC33 (Y2H) [PMID 16189514, 17145710]; AKT1 [PMID 12533515]; RBPMS (IP) [PMID 16189514, 16713569]; ARRB2 [PMID 12958364]; ARR3 (IP) [PMID 16189514, 16713569]; PRPF3 (IP) [PMID 16189514, 16713569]; VANGL1 (IP) [PMID 15456783]; AP1M1 (IP) [PMID 16189514, 16713569]; OTULIN (Y2H) [PMID 17145710]; SNIP1 (Y2H) [PMID 16189514, 17145710]; ELOA2 (IP) [PMID 16189514, 16713569]; BAG3 (IP) [PMID 16713569]; RHOXF2 (Y2H) [PMID 16189514]; TIFA (Y2H) [PMID 16189514]; JUN [PMID 18347071]; RNPS1 (IP) [PMID 16189514, 16713569]; PLCG2 (IP) [PMID 16713569]; USP5 (IP) [PMID 16189514, 16713569]; PRKCG [PMID 12958364]; POLI (IP) [PMID 16189514, 16713569]; PRKCA [PMID 12958364]; PRKCB [PMID 12958364]; ZNF165 (IP) [PMID 16189514, 16713569]; PPM1A (IP) [PMID 16713569]; FZD4 [PMID 12958364]
Interacts with: DAAM1 [PMID 11779461]; DVL2 (Y2H) [PMID 16189514, 17529994]; DVL2 (Y2H) [PMID 16189514, 17529994]; DPPA2 (IP) [PMID 16189514, 16713569]; MCRS1 (IP) [PMID 16189514, 16713569]; CPSF7 (IP) [PMID 16189514, 16713569]; ZBTB8A (IP) [PMID 16189514, 16713569]; SNF8 (Y2H) [PMID 16189514, 17145710]; SORBS3 (Y2H) [PMID 16189514, 17145710]; AP2M1 (IP) [PMID 16189514, 16713569, 17199046]; CSNK1E (IP) [PMID 16189514, 16713569]; VANGL2 (IP) [PMID 15456783]; AXIN1 (IP) [PMID 10329628, 16713569]; PCBD1 (IP) [PMID 16189514, 16713569]; RHOA [PMID 12533515]; DDI1 (Y2H) [PMID 16189514, 17145710]; TP53 (IP) [PMID 16189514, 16713569]; TRAF2 (IP) [PMID 16189514, 16713569]; THAP1 (IP) [PMID 16189514, 16713569]; ZNF263 (IP) [PMID 16189514, 16713569]; DYNLT1 (IP) [PMID 16713569]; ZNF250 (IP) [PMID 16713569]; U2AF2 (IP) [PMID 16189514, 16713569]; DIXDC1 [PMID 15262978]; ATN1 (IP) [PMID 16713569]
Interacts with: RBFOX1 (Y2H) [PMID 16713569]; ARRB1 (IP) [PMID 11742073, 16713569]; BAHD1 (IP) [PMID 16189514, 16713569]